Pathway: glycolysis
Organism: Verticillium dahliae (strain VdLs.17 / ATCC MYA-4575 / FGSC 10137) (Verticillium wilt)

Class: Carbohydrate degradation

Sub-pathway: pyruvate from D-glyceraldehyde 3-phosphate
Step 4 of 5: Enolase, gene VDAG_03029, UniProt G2X006, EC 4.2.1.11
  (2R)-2-phosphoglycerate = phosphoenolpyruvate + H2O [RHEA:10164] PMID:37563142
  Cofactors: Mg(2+)
  Location: Cytoplasm. Nucleus
  Function: Multifunctional protein that performs various functions in different subcellular localizations (PubMed:37563142). Cytoplasmic-localized ENO functions as a glycolytic enzyme that converts 2-phosphoglycerate to phosphoenolpyruvate (PubMed:37563142). Following sumoylation, ENO is targeted to the nucleus where it binds to the promoter of the secretory effector gene SCP8, and represses its expression (PubMed:37563142).
  Evidence for the pathway: experimental (PMID:37563142)
